Vitamin A metabolism in Homo sapiens
Subsystem of Swainston2016 - Reconstruction of human metabolic network (Recon 2.2) (BioModels MODEL1603150001), a genome-scale metabolic model of Homo sapiens. It holds 74 reactions and 34 genes.

reaction | equation | compartment | EC | gene rule | PMID
BCDO: beta-Carotene dioxygenase | dioxygen + beta-carotene -> 2 All-trans-Retinal | cytoplasm | 1.14.99.36 | BCO1 [HGNC:13815] | 10799297, 11401432, 1503811
RADH: retinal dehydrogenase | H2O + NAD(1-) + All-trans-Retinal -> 2 H+ + NADH(2-) + all-trans-retinoate | cytoplasm | 1.2.1.36 | - | 1503811
RDH1: retinol dehydrogenase (all-trans) | NAD(1-) + All-trans-Retinol <-> H+ + NADH(2-) + All-trans-Retinal | cytoplasm | 1.1.1.105 | RDH16 [HGNC:29674] or RDH5 [HGNC:9940] | 10329026, 12226107, 12534290, 1503811
RDH2: retinol dehydrogenase (9-cis,NADH) | NAD(1-) + all-trans-retinol <-> H+ + NADH(2-) + all-trans-retinal | cytoplasm | 1.1.1.105 | RDH5 [HGNC:9940] | 12226107, 1503811, 7836368, 9115228
RDH3: retinol dehydrogenase (11-cis,NADH) | NAD(1-) + 11-cis-retinol <-> H+ + NADH(2-) + 11-cis-retinal | cytoplasm | 1.1.1.105 | RDH5 [HGNC:9940] | 12226107, 1503811, 7836368
RDH4: retinol dehydrogenase (13-cis,NADH) | NAD(1-) + 13-cis-retinol <-> H+ + NADH(2-) + 13-cis-retinal | cytoplasm | 1.1.1.105 | RDH5 [HGNC:9940] | 9115228
RE2152C: RE2152 | H2O + 2 NAD(1-) + vitamin A2 <-> 3 H+ + 2 NADH(2-) + all-trans-3,4-didehydroretinoate | cytoplasm | - | - | 9647871
RADH3: retinal dehydrogenase | H2O + NAD(1-) + 13-cis-retinal -> 2 H+ + NADH(2-) + isotretinoin | cytoplasm | - | - | 11606944
ORETNF2: 13-cis-4-oxo-retinoic acid formation (oxidation) | dioxygen + 2 isotretinoin -> 2 13-cis-oxo-retinoic acid + 4 H+ | cytoplasm | - | - | 1503811
RAI4: 13-cis-4-oxo-retinoic acid isomerase | 4-oxo-retinoic acid <-> 13-cis-oxo-retinoic acid | cytoplasm | - | - | 1503811
RAI3: 13-cis-retinoic acid isomerase | all-trans-retinoate <-> isotretinoin | cytoplasm | - | GSTM1 [HGNC:4632] or GSTM1 [HGNC:4632] or GSTP1 [HGNC:4638] or GSTA1 [HGNC:4626] | 1503811, 9677409, 9806904
RE1942C: RE1942 | 2 dioxygen + 2 H+ + 2 NADPH(4-) + isotretinoin -> 3 H2O + 2 NADP(3-) + 4-oxo-13-cis-retinoate | cytoplasm | - | - | 10823918, 12091498
RADH2: retinal dehydrogenase (NADPH) | H2O + NADP(3-) + All-trans-Retinal -> 2 H+ + NADPH(4-) + all-trans-retinoate | cytoplasm | - | - | 1503811
RAHY: retinoic acid hydroxylation (P450) | dioxygen + H+ + NADPH(4-) + all-trans-retinoate -> H2O + NADP(3-) + all-trans-4-hydroxyretinoic acid | cytoplasm | 1.14.14.1 | - | 1503811
RADH4: retinal dehydrogenase (NADPH) | H2O + NADP(3-) + 13-cis-retinal -> 2 H+ + NADPH(4-) + isotretinoin | cytoplasm | - | - | 11606944
RE2147C: RE2147 | UDP-alpha-D-glucuronate(3-) + isotretinoin + H+ -> UDP(3-) + 1-O-all-trans-retinoyl-beta-glucuronic acid | cytoplasm | 2.4.1.17 | UGT1A1 [HGNC:12530] | 10702251
RE2248C: RE2248 | dioxygen + H+ + NADPH(4-) + isotretinoin -> H2O + NADP(3-) + 5,6-epoxy-13-cis-retinoate | cytoplasm | - | - | 11221542
RDH1a: retinol dehydrogenase (all-trans,NADPH) | NADP(3-) + All-trans-Retinol -> H+ + NADPH(4-) + All-trans-Retinal | cytoplasm | 1.1.1.105 | RDH8 [HGNC:14423] or RDH11 [HGNC:17964] or RDH10 [HGNC:19975] or RDH12 [HGNC:19977] or RDH13 [HGNC:19978] or RDH14 [HGNC:19979] or SDR16C5 [HGNC:30311] | 12226107, 12372410, 12407145, 1503811, 15258582, 15322982
RE1904C: RE1904 | dioxygen + H+ + NADPH(4-) + 13-cis-retinal -> H2O + NADP(3-) + 4-OH-13-cis-retinal | cytoplasm | - | - | 9647871
RDH2a: retinol dehydrogenase (9-cis,NADPH) | NADP(3-) + all-trans-retinol -> H+ + NADPH(4-) + all-trans-retinal | cytoplasm | 1.1.1.105 | RDH8 [HGNC:14423] or RDH11 [HGNC:17964] or RDH12 [HGNC:19977] or RDH13 [HGNC:19978] or RDH14 [HGNC:19979] or SDR16C5 [HGNC:30311] | 12226107, 12372410, 12435598, 1503811, 15258582, 15322982
RE1905C: RE1905 | dioxygen + H+ + NADPH(4-) + 11-cis-retinal -> H2O + NADP(3-) + 4-OH-9-cis-retinal | cytoplasm | - | - | 9647871
RDH3a: retinol dehydrogenase (11-cis,NADPH) | NADP(3-) + 11-cis-retinol -> H+ + NADPH(4-) + 11-cis-retinal | cytoplasm | 1.1.1.105 | RDH11 [HGNC:17964] or RDH12 [HGNC:19977] or RDH13 [HGNC:19978] or RDH14 [HGNC:19979] or SDR16C5 [HGNC:30311] | 12226107, 12372410, 1503811, 15258582, 15322982
RE1906C: RE1906 | dioxygen + H+ + NADPH(4-) + all-trans-retinal -> H2O + NADP(3-) + 4-OH-retinal | cytoplasm | - | - | 9647871
RE2252C: RE2252 | H+ + NADPH(4-) + 4-oxo-9-cis-retinoate <-> NADP(3-) + 9-cis-4-oxo-13,14-dihydro-retinoate | cytoplasm | - | - | 12117568
RE1938C: RE1938 | dioxygen + H+ + NADPH(4-) + All-trans-Retinol -> H2O + NADP(3-) + 4-hydroxyvitamin A1 | cytoplasm | - | - | 9581846
RE1941C: RE1941 | 2 dioxygen + 2 H+ + 2 NADPH(4-) + 9-cis-retinoic acid -> 3 H2O + 2 NADP(3-) + 4-oxo-9-cis-retinoate | cytoplasm | - | - | 10823918, 12091498
RE2151C: RE2151 | UDP-alpha-D-glucuronate(3-) + 4-oxo-9-cis-retinoate -> UDP(3-) + 4-oxo-9-cis-retinoyl-beta-glucuronide | cytoplasm | 2.4.1.17 | UGT1A1 [HGNC:12530] | 8295481
RE1943C: RE1943 | dioxygen + H+ + NADPH(4-) + all-trans-retinoate -> H2O + NADP(3-) + 18-hydroxy-all-trans-retinoate | cytoplasm | - | - | 10823918, 12091498
RE2249C: RE2249 | dioxygen + H+ + NADPH(4-) + isotretinoin -> H2O + NADP(3-) + 5,8-epoxy-13-cis-retinoate | cytoplasm | - | - | 11221542
RAI1: retinal isomerase (11-cis) | All-trans-Retinal <-> 11-cis-retinal | cytoplasm | 5.2.1.3 | - | 1503811
RAI2: retinal isomerase (9-cis) | All-trans-Retinal <-> all-trans-retinal | cytoplasm | 5.2.1.3 | - | 1503811
ORETNF: 4-oxo-retinoic acid formation (oxidation) | dioxygen + 2 all-trans-retinoate -> 2 4-oxo-retinoic acid + 4 H+ | cytoplasm | - | - | 1503811
RETNCOA: Retinoyl CoA formation | ATP(4-) + coenzyme A(4-) + all-trans-retinoate -> AMP(2-) + diphosphate(3-) + retinoyl CoA | cytoplasm | - | - | 1503811
RE2658C: RE2658 | all-trans-retinoate <-> 9-cis-retinoic acid | cytoplasm | - | - | 9647871
RE1907C: RE1907 | 9-cis-retinoic acid <-> all-trans-retinoic acid | cytoplasm | - | - | 9380738
RE2150C: RE2150 | UDP-alpha-D-glucuronate(3-) + 9-cis-retinoic acid -> UDP(3-) + 9-cis-retinoyl-beta-D-glucuronide | cytoplasm | 2.4.1.17 | UGT1A1 [HGNC:12530] | 8295481
RETH1e: retinyl ester hydrolase (9-cis), extracellular | H2O + fatty acid 9-cis-retinol -> H+ + all-trans-retinol + fatty acid anion | extracellular space | - | - | 1503811
RETH2e: retinyl ester hydrolase (11-cis), extracellular | H2O + fatty acid 11-cis-retinol -> H+ + 11-cis-retinol + fatty acid anion | extracellular space | - | - | 1503811
RETHe: retinyl ester hydrolase, extracellular | H2O + fatty acid retinol -> H+ + All-trans-Retinol + fatty acid anion | extracellular space | - | - | 1503811
RE1906R: RE1906 | dioxygen + H+ + NADPH(4-) + All-trans-Retinal -> H2O + NADP(3-) + 4-OH-retinal | endoplasmic reticulum | - | CYP1A2 [HGNC:2596] | 9647871
RE1938R: RE1938 | dioxygen + H+ + NADPH(4-) + All-trans-Retinol -> H2O + NADP(3-) + 4-hydroxyvitamin A1 | endoplasmic reticulum | - | CYP26B1 [HGNC:20581] | 9581846
RE2146C: RE2146 | UDP-alpha-D-glucuronate(3-) + rac-5,6-epoxy-retinoate -> UDP(3-) + rac-5,6-epoxy-retinoyl-beta-D-glucuronide | cytoplasm | 2.4.1.17 | UGT1A1 [HGNC:12530] | 10702251
RE2146R: RE2146 | UDP-alpha-D-glucuronate(3-) + rac-5,6-epoxy-retinoate -> UDP(3-) + rac-5,6-epoxy-retinoyl-beta-D-glucuronide | endoplasmic reticulum | 2.4.1.17 | UGT1A1 [HGNC:12530] or UGT1A10 [HGNC:12531] or UGT1A3 [HGNC:12535] or UGT1A4 [HGNC:12536] or UGT1A5 [HGNC:12537] or UGT1A6 [HGNC:12538] or UGT1A7 [HGNC:12539] or UGT1A9 [HGNC:12541] or UGT2B10 [HGNC:12544] or UGT2B11 [HGNC:12545] or UGT2B15 [HGNC:12546] or UGT2B17 [HGNC:12547] or UGT2B4 [HGNC:12553] or UGT2B7 [HGNC:12554] or UGT2B28 [HGNC:13479] | 10702251
RE2149C: RE2149 | UDP-alpha-D-glucuronate(3-) + 4-hydroxy-all-trans-retinyl acetate -> H+ + UDP(3-) + rac-4-hydroxy-4-O-(beta-D-glucuronide)-all-trans-retinyl acetate | cytoplasm | 2.4.1.17 | UGT1A1 [HGNC:12530] | 10702251
RE2149R: RE2149 | UDP-alpha-D-glucuronate(3-) + 4-hydroxy-all-trans-retinyl acetate -> H+ + UDP(3-) + rac-4-hydroxy-4-O-(beta-D-glucuronide)-all-trans-retinyl acetate | endoplasmic reticulum | 2.4.1.17 | UGT1A1 [HGNC:12530] or UGT1A10 [HGNC:12531] or UGT1A3 [HGNC:12535] or UGT1A4 [HGNC:12536] or UGT1A5 [HGNC:12537] or UGT1A6 [HGNC:12538] or UGT1A7 [HGNC:12539] or UGT1A9 [HGNC:12541] or UGT2B10 [HGNC:12544] or UGT2B11 [HGNC:12545] or UGT2B15 [HGNC:12546] or UGT2B17 [HGNC:12547] or UGT2B4 [HGNC:12553] or UGT2B7 [HGNC:12554] or UGT2B28 [HGNC:13479] | 10702251
RE2250C: RE2250 | 13,14-epoxy-retinol <-> 14-hydroxy-4,14-retro-retinol | cytoplasm | - | - | 9647871
RE2452C: RE2452 | H2O + 13,14-epoxy-retinol <-> 13,14-dihydroxy-retinol | cytoplasm | - | - | 7642543
RE2651R: RE2651 | All-trans-Retinal <-> all-trans-retinal | endoplasmic reticulum | - | - | 9647871
RE1901R: RE1901 | H2O + NAD(1-) + all-trans-retinal <-> 2 H+ + NADH(2-) + 9-cis-retinoic acid | endoplasmic reticulum | 1.2.1.36 | - | 10559215, 11007799, 11279029
RE1941R: RE1941 | 2 dioxygen + 2 H+ + 2 NADPH(4-) + 9-cis-retinoic acid -> 3 H2O + 2 NADP(3-) + 4-oxo-9-cis-retinoate | endoplasmic reticulum | - | CYP26B1 [HGNC:20581] | 10823918, 12091498
RE2151R: RE2151 | UDP-alpha-D-glucuronate(3-) + 4-oxo-9-cis-retinoate -> UDP(3-) + 4-oxo-9-cis-retinoyl-beta-glucuronide | endoplasmic reticulum | 2.4.1.17 | UGT1A1 [HGNC:12530] or UGT1A10 [HGNC:12531] or UGT1A3 [HGNC:12535] or UGT1A4 [HGNC:12536] or UGT1A5 [HGNC:12537] or UGT1A6 [HGNC:12538] or UGT1A7 [HGNC:12539] or UGT1A9 [HGNC:12541] or UGT2B10 [HGNC:12544] or UGT2B11 [HGNC:12545] or UGT2B15 [HGNC:12546] or UGT2B17 [HGNC:12547] or UGT2B4 [HGNC:12553] or UGT2B7 [HGNC:12554] or UGT2B28 [HGNC:13479] | 8295481
RE2150R: RE2150 | UDP-alpha-D-glucuronate(3-) + 9-cis-retinoic acid -> UDP(3-) + 9-cis-retinoyl-beta-D-glucuronide | endoplasmic reticulum | 2.4.1.17 | UGT1A1 [HGNC:12530] or UGT1A10 [HGNC:12531] or UGT1A3 [HGNC:12535] or UGT1A4 [HGNC:12536] or UGT1A5 [HGNC:12537] or UGT1A6 [HGNC:12538] or UGT1A7 [HGNC:12539] or UGT1A9 [HGNC:12541] or UGT2B10 [HGNC:12544] or UGT2B11 [HGNC:12545] or UGT2B15 [HGNC:12546] or UGT2B17 [HGNC:12547] or UGT2B4 [HGNC:12553] or UGT2B7 [HGNC:12554] or UGT2B28 [HGNC:13479] | 8295481
RE2658R: RE2658 | all-trans-retinoate <-> 9-cis-retinoic acid | endoplasmic reticulum | - | - | 9647871
RE1903R: RE1903 | H2O + NAD(1-) + 13-cis-retinal <-> 2 H+ + NADH(2-) + isotretinoin | endoplasmic reticulum | 1.2.1.36 | - | 10559215, 11007799
UGT1A5r2: UDP-glucuronosyltransferase 1-10 precursor, microsomal (13-cis) | isotretinoin + UDP-alpha-D-glucuronate(3-) + H+ -> UDP(3-) + 1-O-all-trans-retinoyl-beta-glucuronic acid | endoplasmic reticulum | 2.4.1.17 | UGT1A9 [HGNC:12541] or UGT1A3 [HGNC:12535] or UGT1A7 [HGNC:12539] or UGT1A1 [HGNC:12530] or UGT1A8 [HGNC:12540] | 14704335, 1503811
RE1942R: RE1942 | 2 dioxygen + 2 H+ + 2 NADPH(4-) + isotretinoin -> 3 H2O + 2 NADP(3-) + 4-oxo-13-cis-retinoate | endoplasmic reticulum | - | CYP26B1 [HGNC:20581] | 10823918, 12091498
RE2659R: RE2659 | all-trans-retinoate <-> isotretinoin | endoplasmic reticulum | - | - | 9647871
RE3050R: RE3050 | H2O + NAD(1-) + 13-cis-retinal <-> 2 H+ + NADH(2-) + all-trans-retinoate | endoplasmic reticulum | 1.2.1.36 | - | 10559215
UGT1A5r: UDP-glucuronosyltransferase 1-10 precursor, microsomal | all-trans-retinoate + UDP-alpha-D-glucuronate(3-) -> UDP(3-) + 1-O-all-trans-retinoyl-beta-glucuronic acid | endoplasmic reticulum | 2.4.1.17 | UGT1A10 [HGNC:12531] or UGT1A8 [HGNC:12540] | 15117964, 9295054
RE1943R: RE1943 | dioxygen + H+ + NADPH(4-) + all-trans-retinoate -> H2O + NADP(3-) + 18-hydroxy-all-trans-retinoate | endoplasmic reticulum | - | CYP26B1 [HGNC:20581] | 10823918, 12091498
RE1905R: RE1905 | dioxygen + H+ + NADPH(4-) + all-trans-retinal -> H2O + NADP(3-) + 4-OH-9-cis-retinal | endoplasmic reticulum | - | CYP1A2 [HGNC:2596] | 9647871
RE2655R: RE2655 | All-trans-Retinal <-> 13-cis-retinal | endoplasmic reticulum | - | - | 9647871
RE1904R: RE1904 | dioxygen + H+ + NADPH(4-) + 13-cis-retinal -> H2O + NADP(3-) + 4-OH-13-cis-retinal | endoplasmic reticulum | - | CYP26A1 [HGNC:2603] | 9647871
LRAT: Lecithin retinol acyltransferase | phosphatidylcholine + All-trans-Retinol -> 1-lysophosphatidylcholine + fatty acid retinol | cytoplasm | - | LRAT [HGNC:6685] | 14596594, 1503811, 15474300
RETH: retinyl ester hydrolase | H2O + fatty acid retinol -> H+ + fatty acid anion + All-trans-Retinol | cytoplasm | - | PNPLA4 [HGNC:24887] | 1503811, 15955102
RETFA: retinol acyltransferase | fatty acyl-CoA + All-trans-Retinol -> coenzyme A(4-) + fatty acid retinol + 4 H+ | cytoplasm | 2.3.1.76 | - | 1503811
RETI1: retinol isomerase (11-cis) | All-trans-Retinol <-> 11-cis-retinol | cytoplasm | 5.2.1.7 | - | 1503811
LRAT1: Lecithin retinol acyltransferase (11-cis) | phosphatidylcholine + 11-cis-retinol -> 1-lysophosphatidylcholine + fatty acid 11-cis-retinol | cytoplasm | - | - | 1503811
RETH2: retinyl ester hydrolase (11-cis) | H2O + fatty acid 11-cis-retinol -> H+ + fatty acid anion + 11-cis-retinol | cytoplasm | - | - | 1503811
RETI2: retinol isomerase (9-cis) | All-trans-Retinol <-> all-trans-retinol | cytoplasm | 5.2.1.7 | - | 1503811
LRAT2: Lecithin retinol acyltransferase (9-cis) | phosphatidylcholine + all-trans-retinol -> 1-lysophosphatidylcholine + fatty acid 9-cis-retinol | cytoplasm | - | - | 1503811
RETH1: retinyl ester hydrolase (9-cis) | H2O + fatty acid 9-cis-retinol -> H+ + fatty acid anion + all-trans-retinol | cytoplasm | - | - | 1503811
RETI3: retinol isomerase (13-cis) | All-trans-Retinol <-> 13-cis-retinol | cytoplasm | 5.2.1.7 | - | 11606944
RE2251C: RE2251 | All-trans-Retinol <-> H2O + anhydroretinol | cytoplasm | - | - | 9581846